Mucins signaling in the benign and malignant pathologies of the colon
Mechanistic and Functional Shades of Mucins and Associated Glycans in Colon Cancer. Ramesh Pothuraju, et al. Cancers (Basel). 2020 Mar;12(3):649. PMC7139953, F3

Mucins signaling in the benign and malignant pathologies of the colon. Role of mucins during benign development. (1) Transmembrane mucin Muc1 upregulated by Th17 to serve as negative regulator of Th17 signaling. During development of Inflammatory bowel disease (IBD) MUC1 downregulation or its variant expression results in disruption of negative feedback leading to aggravation of IBD. (2) Mucin secreting goblet cells are highly dependent upon the unfolded protein response (UPR) pathway for proper functioning. Loss of key component of UPR machinery including Arg2, XBP1 (key protein involved in proper protein folding) leads to reduction in the expression of MUC2 and in turn affecting development of IBD. (3) Similarly, downregulation of transcription factor X-box binding protein-1 (XBP-1) in the nucleus results in reduction in MUC2 expression and increases susceptibility to IBD. (4) Finally, genetically engineered MUC4 knockout mice show increased resistance to Dextran Sodium Sulfate (DSS) induced colitis. Role of mucins during CRC development. (A) MUC1 via PI3K/AKT pathway attenuate phosphorylation of FOXO3 that is involved in inducing oxidative stress in colon cancer cells activity. Overall MUC1 downregulation enhance apoptosis of colon cancer cells. (B) The C-terminal domain of MUC1 (MUC1-CT) interacts with JNK1 and attenuate cisplatin-mediated apoptosis. (C) Upon induction of ErbB by Heregulin, MUC1-CT is released, and it translocate to the mitochondria to prevent stress-induced apoptosis. (D) Binding of Wnt ligand to its receptors i.e., LDL Receptor Related Protein 6 (LRP6) and Frizzled receptor leads to nuclear accumulation of β-catenin which inhibits Hath1 expression via Hes1 (not shown here) along with notch intracellular domain (NICD) results in reduced expression of MUC4 in CRC. (E) MUC1-CT interacts with TAK1/TRAF6 complex to induce NFκβ-mediated tumor-promoting gene transcription. (F) Over-expression of MUC13 potentiates Her2 signaling and induces ERK-mediated upregulation of genes governing cell proliferation, motility, differentiation and apoptosis. (G) Physical interaction of secretory mucin MUC5AC with transmembrane protein CD44 enhanced CRC progression through activation of Src signaling.

Possible Homo sapiens genes, matched automatically to the figure's text: MUC4, MUC1, MUC13, CD44, ERBB4, ERBB2, ERBB3, SRC, TRAF6, PDK1, CTNNB1, FOXO3, MUC2, STAT3, LRP6
